Pathway figure: Working model summarizing the role of Survivin in adipocyte homeostasis
Paper: Enhanced expression of Survivin has distinct roles in adipocyte homeostasis. Liping Ju, et al. Cell Death Dis. 2017 Jan;8(1):e2533. PMC5386358, Figure 6
Automatic matches of the figure's words to Homo sapiens gene names (unchecked): PIK3R5, CIDEC, ADRB3, LIPE, PIK3R3, BIRC5, PIK3R6, PIK3CG, PIK3CA, MTOR, PIK3R4, PIK3CD, PIK3CB

Caption: A working model summarizing the role of Survivin in adipocyte homeostasis. During adipocyte differentiation, Survivin expression is gradually decreased and almost undetectable in mature adipocytes. Upon overnutrition condition, adipocytes are able to expression the Survivin gene via elevated insulin levels through the PI3K/mTOR pathway. Re-expressed Survivin inhibits isoproterenol-stimulated adipocyte lipolysis via decreased Adrb3 content, as well as increased Fsp27 expression. Survivin also attenuates TNFα-induced lipolysis and DNA damage-related stress responses. Taken together, the current findings suggest that Survivin may facilitate adipocyte maintenance in response to obesity-induced adipocyte stress
